Genetic landscape of central carbon and amino acid metabolism in Dehalobacter strains SAD and DAD
Modeling reveals a metabolic basis of competition among Dehalobacter strains during tandem chloroform and dichloromethane metabolism. Olivia Bulka, et al. mSystems. 2025 Oct;10(10). PMC12542780, F2

Genetic landscape of central carbon and amino acid metabolism in Dehalobacter strains SAD and DAD. Teal pathways are encoded by strain DAD only (ASPT and FRD2). Metabolites and enzymes are abbreviated as follows: PYR, pyruvate; OAA, oxaloacetate; CIT, citrate; ICIT, isocitrate; AKG, alpha-ketoglutarate; SUCC, succinate; FUM, fumarate; MAL, malate; THF, tetrahydrofolate; MecEBF, mec cassette; MTHFD, methylene-THF dehydrogenase; MTHFC, methenyl-THF cyclohydrolase; FTHFD, formyl-TFH deformylase; FHL, formate hydrogen lyase; FDH, formate dehydrogenase; MTHFR, methylene-THF reductase; METR, 5-methyl-THF corrinoid/FeS protein methyltransferase; CODH, carbon monoxide dehydrogenase/acetyl-CoA synthase; ACS, acetate-CoA ligase; POR, pyruvate oxidoreductase; PC, pyruvate carboxylase; CITL, citrate lyase; ACONT, aconitrate hydratase; ICDHyr, isocitrate dehydrogenase; OORr, oxoglutarate oxidoreductase; SUCOAS, succinate CoA ligase; FRD2, fumarate reductase; FUM, fumarate hydratase; ME2, malic enzyme; ALATA, alanine:oxoglutarate aminotransferase; GLUDy, glutamate dehydrogenase; ASPT, aspartate ammonia lyase; THRA, threonine acetaldehyde lyase; GHMT, methylene-THF:glycine hydroxymethyltransferase; SERD, serine ammonia lyase; NFN, electron-bifurcating transhydrogenase; HYDA_Ech/HYDFDN2/H2CYTBr/HYD-NADH, hydrogenases; FDXMQpp, complex I-like enzyme; RDase, reductive dehalogenase; ATPS, ATP synthase; WLP, Wood-Ljungdahl pathway; and TCA, tricarboxylic acid

Possible Homo sapiens genes, matched automatically to the figure's text: H1-2, MT-CYB, MAL, MTHFR, POR, THRA, CIT
